# Normal colon tissue
Organism: Homo sapiens
Source: UniProt tissue, tissue

Members (3):
1. AXL, JAK1, PDGFRA